EC 4.1.2.13: fructose-bisphosphate aldolase (BRENDA) (part 5 of 9)
Reaction: D-fructose 1,6-bisphosphate = glycerone phosphate + D-glyceraldehyde 3-phosphate

Dax, C.; Duffieux, F.; Chabot, N.; Coincon, M.; Sygusch, J.; Michels, P.A.; Blonski, C. Selective irreversible inhibition of fructose 1,6-bisphosphate aldolase from Trypanosoma brucei (2006), J. Med. Chem., 49, 1499-1502.
Organisms: Oryctolagus cuniculus, Trypanosoma brucei
Substrates and products: D-fructose 1,6-bisphosphate -> glycerone phosphate + D-glyceraldehyde 3-phosphate [Oryctolagus cuniculus, Trypanosoma brucei]; dihydroxyacetone phosphate -> ? [Oryctolagus cuniculus, Trypanosoma brucei]
Inhibitors (-): 5-formyl-6-hydroxynaphthalen-2-yl dihydrogen phosphate (1 mM, 15 min incubation time, 80% residual activity) [Oryctolagus cuniculus]; 5-formyl-6-hydroxynaphthalen-2-yl dihydrogen phosphate (5 mM, 15 min incubation time, no residual activity) [Trypanosoma brucei]; hexitol-1,6-bisphosphate (strong competitive inhibitor) [Trypanosoma brucei]; naphthalene-2,6-bisphosphate (strong competitive inhibitor) [Trypanosoma brucei]
Ki: 0.0233 mM for 5-formyl-6-hydroxynaphthalen-2-yl dihydrogen phosphate [Trypanosoma brucei]; 0.028 mM for naphthalene-2,6-bisphosphate [Trypanosoma brucei]; 0.045 mM for hexitol-1,6-bisphosphate [Trypanosoma brucei]
IC50: 0.02 mM for 5-formyl-6-hydroxynaphthalen-2-yl dihydrogen phosphate (15 min incubation time) [Trypanosoma brucei]
Source tissue: muscle [Oryctolagus cuniculus]
Variants: K156M (identical to wild type enzyme) [Trypanosoma brucei]; K16M (not inhibited by 5-formyl-6-hydroxynaphthalen-2-yl dihydrogen phosphate) [Trypanosoma brucei]; K239M (identical to wild type enzyme) [Trypanosoma brucei]
Names used: class I fructose 1,6-bisphosphate aldolase [Oryctolagus cuniculus, Trypanosoma brucei]

Linke, S.; Goertz, P.; Baader, S.L.; Gieselmann, V.; Siebler, M.; Junghans, U.; Kappler, J. Aldolase C/zebrin II is released to the extracellular space after stroke and inhibits the network activity of cortical neurons (2006), Neurochem. Res., 31, 1297-1303.
Organisms: Homo sapiens, Rattus norvegicus
Substrates and products: D-fructose 1,6-bisphosphate -> glycerone phosphate + D-glyceraldehyde 3-phosphate [Homo sapiens, Rattus norvegicus]
Localisation: cytosol [Homo sapiens, Rattus norvegicus]
Source tissue: brain [Homo sapiens, Rattus norvegicus]; neuron [Homo sapiens, Rattus norvegicus]
Cloning: expressed in Escherichia coli BL21 cells [Rattus norvegicus]
Names used: ALDC [Homo sapiens, Rattus norvegicus]; aldolase C (brain-specific isoform of fructose bisphosphate aldolase) [Homo sapiens, Rattus norvegicus]; zerebrin II [Homo sapiens, Rattus norvegicus]

Labbe, G.; Bezaire, J.; de Groot, S.; How, C.; Rasmusson, T.; Yaeck, J.; Jervis, E.; Dmitrienko, G.I.; Guillemette, J.G. High level production of the Magnaporthe grisea fructose 1,6-bisphosphate aldolase enzyme in Escherichia coli using a small volume bench-top fermentor (2007), Protein Expr. Purif., 51, 110-119.
Organisms: Pyricularia grisea
Substrates and products: dihydroxyacetone phosphate + D-glyceraldehyde 3-phosphate <=> D-fructose 1,6-bisphosphate
KM: 0.051 mM for D-fructose 1,6-bisphosphate (at pH 7.8)
kcat: 46 s-1 for D-fructose 1,6-bisphosphate (at pH 7.8)
Specific activity: 11.5 µmol/min/mg (crude cell extract, at 30°C); 70.3 µmol/min/mg (after 6.1fold purification, at 30°C)
Subunits: homodimer (2 * 39650, gel filtration)
Molecular weight: 39650 Da (2 * 39650, gel filtration); 79290 Da (ESI mass spectrometry); 79300 Da (gel filtration)
pH optimum: 7.8
Cloning: expressed in Escherichia coli strain strain Bl21(DE3), vector pT7-7
Purification: ammonium sulfate fractionation, DEAE Sepharose CL-6B resin chromatography, and Resource Q column chromatography
Names used: FBA; FBP aldolase; Fructose 1,6-bisphosphate aldolase

De-Simone, S.G.; de Salles, C.M.; Batista e Silva, C.M.; Hasson-Voloch, A. Purification and amino acid sequence of fructose-1,6-bisphosphate aldolase from the electric organ of Electrophorus electricus (L.) (2007), Z. Naturforsch. C, 61, 884-888.
Organisms: Electrophorus electricus
Substrates and products: D-fructose 1,6-bisphosphate <=> glycerone phosphate + D-glyceraldehyde 3-phosphate; D-Fructose 1-phosphate <=> Glycerone phosphate + D-glyceraldehyde
Source tissue: electric organ
Molecular weight: 45000 Da (gel filtration)
Purification: DEAE-52 column chromatography and Superose-12 column chroatography
Names used: FBPA

Sherawat, M.; Tolan, D.R.; Allen, K.N. Structure of a rabbit muscle fructose-1,6-bisphosphate aldolase A dimer variant (2008), Acta Crystallogr. Sect. D, 64, 543-550.
Organisms: Oryctolagus cuniculus
Protein: ALDOA (P00883)
Natural substrates and products: D-fructose 1,6-bisphosphate <=> dihydroxyacetone phosphate + glyceraldehyde 3-phosphate (aldolase is involved in the metabolism of fructose, converting fructose 1-phosphate to dihydroxyacetone phosphate and glyceraldehyde)
Source tissue: muscle
Variants: D128V (mutation, mimicking the clinically important D128G mutation in humans)
Subunits: dimer (rabbit muscle D128V aldolase. The D128V mutation causes aldolase to lose intermolecular contacts with the neighbouring subunit at one of the two interfaces of the tetramer); tetramer (wild-type)
Crystal structure: hanging-drop vapor-diffusion method
Names used: fructose-1,6-bisphosphate aldolase A

Paez-Valencia, J.; Valencia-Mayoral, P.; Sanchez-Gomez, C.; Contreras-Ramos, A.; Hernandez-Lucas, I.; Martinez-Barajas, E.; Gamboa-DeBuen, A. Identification of fructose-1,6-bisphosphate aldolase cytosolic class I as an NMH7 MADS domain associated protein (2008), Biochem. Biophys. Res. Commun., 376, 700-705.
Organisms: Medicago sativa
Reaction and mechanism: D-fructose 1,6-bisphosphate = glycerone phosphate + D-glyceraldehyde 3-phosphate (fructose-1,6-bisphosphate aldolase cytosolic class I as an NMH7 MADS domain-associated protein)
Localisation: cortical cell nucleus; cytosol
Source tissue: seedling
Subunits: dimer (to identify proteins that interact with the MADS domain protein NMH7 of Medicago sativa, an affinity column is used with a synthetic peptide derived from the MADS domain of NMH7 which mediate protein-protein interaction with non-MADS domain interacting proteins. Identification of proteins as the monomeric and dimeric forms of fructose-1,6-bisphosphate aldolase cytosolic class I); monomer (to identify proteins that interact with the MADS domain protein NMH7 of Medicago sativa, an affinity column is used with a synthetic peptide derived from the MADS domain of NMH7 which mediate protein-protein interaction with non-MADS domain interacting proteins. Identification of proteins as the monomeric and dimeric forms of fructose-1,6-bisphosphate aldolase cytosolic class I)
Molecular weight: 40000 Da (silver-stained SDS-PAGE two bands of about 40 and 80 kDa, 40 kDa monomeric form); 80000 Da (silver-stained SDS-PAGE two bands of about 40 and 80 kDa, 80 kDa dimeric form)
Cloning: expressed in Escherichia coli
Names used: D-fructose-1,6-bisphosphate D-glyceraldehyde-3-P-lyase; fructose-1,6-bisphosphate aldolase

Mabiala-Bassiloua, C.G.; Zwolinska, M.; Therisod, H.; Sygusch, J.; Therisod, M. Separate synthesis and evaluation of D-glucitol 1,6-bisphosphate and mannitol bis-phosphate, as competitive inhibitors of fructose bis-phosphate aldolases (2008), Bioorg. Med. Chem. Lett., 18, 1735-1737.
Organisms: Helicobacter pylori, Oryctolagus cuniculus, Saccharomyces cerevisiae
Protein: fba (P56109) [Helicobacter pylori]; ALDOA (P00883) [Oryctolagus cuniculus]; FBA1 (P14540) [Saccharomyces cerevisiae]
Substrates and products: D-fructose 1,6-bisphosphate -> glycerone phosphate + D-glyceraldehyde 3-phosphate [Oryctolagus cuniculus, Helicobacter pylori]; D-fructose-1,6-bisphosphate -> dihydroxyacetone phosphate + glyceraldehyde-3-phosphate [Saccharomyces cerevisiae]
Inhibitors (-): D-glucitol 1,6-bisphosphate (competitive inhibitor) [Helicobacter pylori, Oryctolagus cuniculus]; D-glucitol 1,6-bisphosphate (competitive inhibitor, better inhibitor) [Saccharomyces cerevisiae]; D-mannitol 1,6-bisphosphate (competitive inhibitor, better inhibitor) [Helicobacter pylori]; D-mannitol 1,6-bisphosphate (competitive inhibitor) [Oryctolagus cuniculus, Saccharomyces cerevisiae]
Ki: 0.0073 mM for D-mannitol 1,6-bisphosphate [Oryctolagus cuniculus]; 0.06 mM for D-glucitol 1,6-bisphosphate [Saccharomyces cerevisiae]; 0.073 mM for D-mannitol 1,6-bisphosphate [Helicobacter pylori]; 0.1 mM for D-glucitol 1,6-bisphosphate [Oryctolagus cuniculus]; 0.17 mM for D-glucitol 1,6-bisphosphate [Helicobacter pylori]; 0.4 mM for D-mannitol 1,6-bisphosphate [Saccharomyces cerevisiae]
KM: 0.02 mM for D-fructose 1,6-bisphosphate [Oryctolagus cuniculus]; 0.2 mM for D-fructose 1,6-bisphosphate [Saccharomyces cerevisiae]; 20 mM for D-fructose 1,6-bisphosphate [Helicobacter pylori]
Source tissue: muscle [Oryctolagus cuniculus]
Application: medicine (inhibitors of class II Fba can be potential drugs against microorganisms) [Saccharomyces cerevisiae, Helicobacter pylori]
Names used: class I Fba [Oryctolagus cuniculus]; class I muscle fructose bis-phosphate aldolase [Oryctolagus cuniculus]; class II aldolase [Saccharomyces cerevisiae, Helicobacter pylori]; FBA [Oryctolagus cuniculus, Saccharomyces cerevisiae, Helicobacter pylori]; fructose bis-phosphate aldolase [Oryctolagus cuniculus, Saccharomyces cerevisiae, Helicobacter pylori]

Fonvielle, M.; Coincon, M.; Daher, R.; Desbenoit, N.; Kosieradzka, K.; Barilone, N.; Gicquel, B.; Sygusch, J.; Jackson, M.; Therisod, M. Synthesis and biochemical evaluation of selective inhibitors of class II fructose bisphosphate aldolases: towards new synthetic antibiotics (2008), Chemistry, 14, 8521-8529.
Organisms: Helicobacter pylori, Mycobacterium tuberculosis, Mycobacterium tuberculosis H37Rv, Oryctolagus cuniculus, Saccharomyces cerevisiae
Protein: fba (P56109) [Helicobacter pylori]; fba (P9WQA3) [Mycobacterium tuberculosis, Mycobacterium tuberculosis H37Rv]; ALDOA (P00883) [Oryctolagus cuniculus]; FBA1 (P14540) [Saccharomyces cerevisiae]
Natural substrates and products: D-fructose-1,6-bisphosphate <=> dihydroxyacetone phosphate + glyceraldehyde-3-phosphate [Mycobacterium tuberculosis, Oryctolagus cuniculus, Saccharomyces cerevisiae, Helicobacter pylori, Mycobacterium tuberculosis H37Rv]
Metals and ions: Co2+ [Mycobacterium tuberculosis, Oryctolagus cuniculus, Saccharomyces cerevisiae, Helicobacter pylori]; Zn2+ [Mycobacterium tuberculosis, Oryctolagus cuniculus, Saccharomyces cerevisiae, Helicobacter pylori]
Inhibitors (-): N-(3-hydroxypropyl)-glycolohydrazide-bisphosphate (fructose-1,6-bisphosphate analogue) [Helicobacter pylori, Mycobacterium tuberculosis, Oryctolagus cuniculus, Saccharomyces cerevisiae]; N-(3-hydroxypropyl)-glycolohydroxamic acid bisphosphate (fructose-1,6-bisphosphate analogue, best results) [Helicobacter pylori, Oryctolagus cuniculus, Saccharomyces cerevisiae]; N-(3-hydroxypropyl)-glycolohydroxamic acid bisphosphate (fructose-1,6-bisphosphate analogue, weakly active) [Mycobacterium tuberculosis]; N-(3-hydroxypropyl)-phosphoglycolohydroxamic acid (fructose-1,6-bisphosphate analogue) [Helicobacter pylori, Mycobacterium tuberculosis, Oryctolagus cuniculus, Saccharomyces cerevisiae]; phosphoglycoloamidoxime (dihydroxyacetone phosphate analogue) [Helicobacter pylori, Mycobacterium tuberculosis, Oryctolagus cuniculus, Saccharomyces cerevisiae]; phosphoglycolohydrazide (dihydroxyacetone phosphate analogue) [Helicobacter pylori, Mycobacterium tuberculosis, Oryctolagus cuniculus, Saccharomyces cerevisiae]
KM: 0.05 mM for D-fructose-1,6-bisphosphate [Helicobacter pylori]; 0.055 mM for D-fructose-1,6-bisphosphate [Oryctolagus cuniculus]; 0.45 mM for D-fructose-1,6-bisphosphate [Saccharomyces cerevisiae]
Source tissue: muscle [Oryctolagus cuniculus]
Names used: class I fructose bisphosphate aldolase [Oryctolagus cuniculus]; class II fructose bisphosphate aldolase [Mycobacterium tuberculosis, Saccharomyces cerevisiae, Helicobacter pylori]; FBA [Mycobacterium tuberculosis, Oryctolagus cuniculus, Saccharomyces cerevisiae, Helicobacter pylori]

Rukseree, K.; Thammarongtham, C.; Palittapongarnpim, P. One-step purification and characterization of a fully active histidine-tagged Class II fructose-1,6-bisphosphate aldolase from Mycobacterium tuberculosis (2008), Enzyme Microb. Technol., 43, 500-506.
Organisms: Mycobacterium tuberculosis, Mycobacterium tuberculosis H37Rv
Protein: fba (P9WQA3) [Mycobacterium tuberculosis, Mycobacterium tuberculosis H37Rv]
Substrates and products: D-fructose 1,6-bisphosphate -> glycerone phosphate + D-glyceraldehyde 3-phosphate [Mycobacterium tuberculosis, Mycobacterium tuberculosis H37Rv]; similar to other Class II FBA, neither fructose 1-phosphate nor fructose 6-phosphate (up to 50 mM each) act as substrates for both rMtFBA [Mycobacterium tuberculosis, Mycobacterium tuberculosis H37Rv]
Metals and ions: Co2+ (addition of only Co2+ and Zn2+ can recover the activity to higher than half of the original) [Mycobacterium tuberculosis]; Cu2+ (addition of Cu2+, Fe2+, Ni2+, Mg2+, and Mn2+ leads to only a small level of recovery of activity) [Mycobacterium tuberculosis]; Fe2+ (addition of Cu2+, Fe2+, Ni2+, Mg2+, and Mn2+ leads to only a small level of recovery of activity) [Mycobacterium tuberculosis]; Mg2+ (addition of Cu2+, Fe2+, Ni2+, Mg2+, and Mn2+ leads to only a small level of recovery of activity) [Mycobacterium tuberculosis]; Mn2+ (addition of Cu2+, Fe2+, Ni2+, Mg2+, and Mn2+ leads to only a small level of recovery of activity) [Mycobacterium tuberculosis]; Ni2+ (addition of Cu2+, Fe2+, Ni2+, Mg2+, and Mn2+ leads to only a small level of recovery of activity) [Mycobacterium tuberculosis]; Zn2+ (addition of only Co2+ and Zn2+ can recover the activity to higher than half of the original) [Mycobacterium tuberculosis]
Activators (+): 2-mercaptoethanol (sulfhydryl compound such as 2-mercaptoethanol, activates the C-His-rMtFBA activity slightly, 15%) [Mycobacterium tuberculosis]; dithiothreitol (sulfhydryl compound such as dithiothreitol, activates the C-His-rMtFBA activity slightly, 25%) [Mycobacterium tuberculosis]; 1 mM PMSF has no effect on the enzyme activity [Mycobacterium tuberculosis]; Triton X-100 (increased enzyme activity by 33%) [Mycobacterium tuberculosis]
Inhibitors (-): 2-propanol (at 12.5% (v/v) remaining activity, 69.99%, and 25% (v/v) remaining activity, 3.72%) [Mycobacterium tuberculosis]; 5-chloro-8-hydroxyquinoline (non-competitive (mixed type)) [Mycobacterium tuberculosis]; 8-hydroxyquinoline [Mycobacterium tuberculosis]; Benzene (at 12.5% (v/v) remaining activity, 88.94%, and 25% (v/v) remaining activity, 88.94%) [Mycobacterium tuberculosis]; dimethylsulfoxid (at 12.5% (v/v) remaining activity, 131.26%, and 25% (v/v) remaining activity, 133.2%) [Mycobacterium tuberculosis]; EDTA [Mycobacterium tuberculosis]; ethanol (at 12.5% (v/v) remaining activity, 79.19%, and 25% (v/v) remaining activity, 33.41%) [Mycobacterium tuberculosis]; ethyl acetate (at 12.5% (v/v) remaining activity, 71.96%, and 25% (v/v) remaining activity, 41.62%) [Mycobacterium tuberculosis]; glycerol (at 20% (v/v) reduced enzyme activity by 65%) [Mycobacterium tuberculosis]; hexane (at 12.5% (v/v) remaining activity, 98.25%, and 25% (v/v) remaining activity, 92.22%) [Mycobacterium tuberculosis]; all methyl 4-oxo-2-butenoates, 3-hydroxy-2-pyrrolones, 1,4-bezoxazines and compounds containing 4-quinolone fragment does not inhibit rMtFBA [Mycobacterium tuberculosis]; N,N-dimethylmethanamide (at 12.5% (v/v) remaining activity, 118.40%, and 25% (v/v) remaining activity, 73.93%) [Mycobacterium tuberculosis]; Toluene (at 12.5% (v/v) remaining activity, 89.70%, and 25% (v/v) remaining activity, 91.02%) [Mycobacterium tuberculosis]
Ki: 0.1824 mM for 5-chloro-8-hydroxyquinoline (native-rMtFBA, Ki = 182.4 microM and KI = 219.5 microM) [Mycobacterium tuberculosis]; 0.1934 mM for 5-chloro-8-hydroxyquinoline (C-His-rMtFBA, Ki = 193.4 microM and KI = 220.9 microM. This indicates a possible use of C-His-rMtFBA for screening of MtFBA inhibitors) [Mycobacterium tuberculosis]
IC50: 0.33 mM for 5-chloro-8-hydroxyquinoline (NADH-linked enzymatic assay) [Mycobacterium tuberculosis]; 0.496 mM for 8-hydroxyquinoline (NADH-linked enzymatic assay) [Mycobacterium tuberculosis]; 0.5 mM for 8-hydroxyquinoline (determined by the colorimetric assay) [Mycobacterium tuberculosis]; 0.533 mM for 5-chloro-8-hydroxyquinoline (determined by the colorimetric assay) [Mycobacterium tuberculosis]
KM: 0.01503 mM for D-fructose-1,6-bisphosphate (purified C-His-rMtFBA, indicates that the extra five histidine residues in C-His-rMtFBA has negligible effects on the kinetic properties of the enzyme) [Mycobacterium tuberculosis]; 0.01598 mM for D-fructose-1,6-bisphosphate (purified native-rMtFBA) [Mycobacterium tuberculosis]
Specific activity: 34.85 µmol/min/mg (purified native-rMtFBA) [Mycobacterium tuberculosis]; 35.05 µmol/min/mg (purified C-His-rMtFBA) [Mycobacterium tuberculosis]
Variants: C-His-rMtFBA (C-terminal histidine-tagged Class II FBA) [Mycobacterium tuberculosis]
Molecular weight: 37000 Da (purified native-rMtFBA) [Mycobacterium tuberculosis]; 38000 Da (purified C-His-rMtFBA) [Mycobacterium tuberculosis]
pH optimum: 7.8 [Mycobacterium tuberculosis]
Temperature optimum: 55 °C [Mycobacterium tuberculosis]
pI: 5.6 (native-rMtFBA, agreeing with the calculation from their sequence, 5.42) [Mycobacterium tuberculosis]; 5.9 (C-His-rMtFBA, agreeing with the calculation from their sequence, 5.82) [Mycobacterium tuberculosis]
pH stability: 7-10 (C-His-rMtFBA and native-rMtFBA are stable in a wider pH range of 7.0-10.0) [Mycobacterium tuberculosis]
Thermal stability: 30-55 °C (activity lost substantially at higher temperature) [Mycobacterium tuberculosis]
Stability: stored in the 50 mM Tris-HCl buffer, pH 7.4 containing 1 mM 2-mercaptoethanol and 100 microM ZnCl2, stable at 4°C for over 10 months without significant loss of activity. [Mycobacterium tuberculosis]
Cloning: expressed C-terminal histidine-tagged Class II FBA is produced in Escherichia coli BL21 [Mycobacterium tuberculosis]
Purification: immobilized metal affinity chromatography, Ni2+-IDA affinity chromatography [Mycobacterium tuberculosis]
Application: medicine (potential drug target) [Mycobacterium tuberculosis]
Names used: class II fructose-1,6-bisphosphate aldolase [Mycobacterium tuberculosis]; FBA [Mycobacterium tuberculosis]; MtFBA [Mycobacterium tuberculosis]

Tabei, Y.; Okada, K.; Makita, N.; Tsuzuki, M. Light-induced gene expression of fructose 1,6-bisphosphate aldolase during heterotrophic growth in a cyanobacterium, Synechocystis sp. PCC 6803 (2009), FEBS J., 276, 187-198.
Organisms: Synechocystis sp. PCC 6803
Protein: fbaA (Q55664) (exhibits light-activated heterotrophic growth (LAHG) under dark conditions with glucose as a carbon source)
Variants: sll1330 deletion mutant
Cloning: overexpression of Sll1330 in Escherichia coli
Names used: Fructose 1,6-bisphosphate aldolase

Samland, A.K.; Wang, M.; Sprenger, G.A. MJ0400 from Methanocaldococcus jannaschii exhibits fructose-1,6-bisphosphate aldolase activity (2008), FEMS Microbiol. Lett., 281, 36-41.
Organisms: Methanocaldococcus jannaschii
Natural substrates and products: D-fructose-1,6-bisphosphate <=> glyceraldehyde-3-phosphate + dihydroxyacetone phosphate; no activity of MJ0400-His6 is measured with 10 mM fructose-1-phosphate as a substrate. MJ0400 also acts as an 2-amino-3,7-dideoxy-D-threo-hept-6-ulosonic acid synthase, this indicates that MJ0400 is involved in both the carbon metabolism and the shikimate pathway in Methanocaldococcus jannaschii
Activators (+): citrate or phosphoenolpyruvate show no effect on the FBP activity of MJ0400-His6
Inhibitors (-): D-erythrose 4-phosphate (competitive)
Ki: 0.38 mM for D-erythrose 4-phosphate
KM: 0.43 mM for D-fructose-1,6-bisphosphate (at 50°C)
Temperature optimum: 50 °C (assay at, temperature optimum for the specific acitivity of MJ0400-His6)
Thermal stability: displays heat stability with a half-life of 1 h at 100°C
Cloning: cloning, overexpression of C-terminally His-tagged MJ0400 enzyme in Escherichia coli Rosetta2(DE3)pLysS cells
Names used: FBP aldolase; fructose-1,6-bisphosphate aldolase; MJ0400-His6

Marques, H.H.; Zouain, C.S.; Torres, C.B.; Oliveira, J.S.; Alves, J.B.; Goes, A.M. Protective effect and granuloma down-modulation promoted by RP44 antigen a fructose 1,6 bisphosphate aldolase of Schistosoma mansoni (2008), Immunobiology, 213, 437-446.
Organisms: Schistosoma mansoni
Protein: P53442
Molecular weight: 44000 Da (SDS-PAGE)
Cloning: expressed in Escherichia coli as a fusion protein (GST/P44)
Purification: glutathione Sepharose 4B, electro elution procedure
Names used: fructose 1,6 bisphosphate aldolase

Peng, S.Y.; Tsaihong, J.C.; Fan, P.C.; Lee, K.M. Diagnosis of schistosomiasis using recombinant fructose-1,6-bisphosphate aldolase from a Formosan strain of Schistosoma japonicum (2008), J. Helminthol., 16, 1-8.
Organisms: Schistosoma japonicum, Schistosoma japonicum Formosan
Protein: Q1HDV3 (Formosan strain) [Schistosoma japonicum, Schistosoma japonicum Formosan]
Molecular weight: 39600 Da (SDS-PAGE) [Schistosoma japonicum]
Cloning: cloned into a pQE-30 vector and inserted into Escherichia coli JM-109 for expression [Schistosoma japonicum]
Names used: FBPA [Schistosoma japonicum]; fructose-1,6-bisphosphate aldolase [Schistosoma japonicum]

Pegan, S.D.; Rukseree, K.; Franzblau, S.G.; Mesecar, A.D. Structural basis for catalysis of a tetrameric class IIa fructose 1,6-bisphosphate aldolase from Mycobacterium tuberculosis (2009), J. Mol. Biol., 386, 1038-1053.
Organisms: Mycobacterium tuberculosis, Mycobacterium tuberculosis H37Rv
Protein: fba (P9WQA3) [Mycobacterium tuberculosis, Mycobacterium tuberculosis H37Rv]
Substrates and products: dihydroxyacetone phosphate + D-glyceraldehyde 3-phosphate <=> D-fructose 1,6-bisphosphate [Mycobacterium tuberculosis, Mycobacterium tuberculosis H37Rv]
Metals and ions: Zn2+ [Mycobacterium tuberculosis]
Subunits: tetramer [Mycobacterium tuberculosis]
Names used: class IIa fructose 1,6-bisphosphate aldolase [Mycobacterium tuberculosis]; FBA [Mycobacterium tuberculosis]; MtFBA [Mycobacterium tuberculosis]

Gehring, A.G.; Ezzell, J.L.; Lebherz, H.G. A selective reaction of fructose bisphosphate aldolase with fluorescein isothiocyanate in chicken muscle extracts (2008), J. Mol. Recognit., 21, 137-147.
Organisms: Crotalus oreganus helleri, Homarus americanus, Lithobates pipiens, Morone saxatilis, Squalus acanthias, Gallus gallus, Spinacia oleracea, Triticum aestivum
Protein: ALDOC (P53449) [Gallus gallus]; P16096 [Spinacia oleracea]; C1J959 [Triticum aestivum]
Inhibitors (-): Fluorescein 5'-isothiocyanate (results in a minimal loss of enzyme activity) [Gallus gallus]; high pH, high temperature, and ionic detergents either inhibit or prevent the reaction of fluorescein 5'-isothiocyanate with aldolase. Certain metabolites (ATP, ADP, CTP, GTP, FBP) and erythrosin B also inhibited the fluorescein 5'-isothiocyanate modification of aldolase [Gallus gallus]
Localisation: chloroplast [Spinacia oleracea]
Source tissue: brain [Gallus gallus]; leaf [Spinacia oleracea]; muscle (breast) [Gallus gallus]; tail muscle [Homarus americanus]
pH optimum: 7 (assay at) [Gallus gallus]
Temperature optimum: 35 °C (assay at) [Gallus gallus]
Names used: Fructose bisphosphate aldolase [Gallus gallus, Lithobates pipiens, Squalus acanthias, Homarus americanus, Crotalus oreganus helleri, Morone saxatilis, Triticum aestivum, Spinacia oleracea]

Peng, S.Y.; Lee, K.M.; Tsaihong, J.C.; Cheng, P.C.; Fan, P.C. Evaluation of recombinant fructose-1,6-bisphosphate aldolase ELISA test for the diagnosis of Schistosoma japonicum in water buffaloes (2008), Res. Vet. Sci., 85, 527-533.
Organisms: Schistosoma japonicum
Protein: Q1HDV2 (adult worm)
Molecular weight: 39600 Da (SDS-PAGE)
Cloning: expression of the recombinant FBPA in Escherichia coli JM-109
Purification: purification of the recombinant FBPA
Application: medicine (useful in the immunodiagnosis of malaria)
Names used: FBPA; fructose-1,6-bisphosphate aldolase

Kramerova, I.; Kudryashova, E.; Wu, B.; Ottenheijm, C.; Granzier, H.; Spencer, M.J. Novel role of calpain-3 in the triad-associated protein complex regulating calcium release in skeletal muscle (2008), Hum. Mol. Genet., 17, 3271-3280.
Organisms: Mus musculus
Protein: C3KO or wild-type mice
Localisation: cytosol; membrane; probably specific subcellular location regulated by calpain-3, calpain-3 necessary for proper localization; triad; myofibril
Source tissue: diaphragm; gastrocnemius; muscle; muscle fibre (flexor digitorum brevis); soleus
Names used: aldoA; aldolase A

Galkin, A.; Li, Z.; Li, L.; Kulakova, L.; Pal, L.R.; Dunaway-Mariano, D.; Herzberg, O. Structural insights into the substrate binding and stereoselectivity of Giardia fructose-1,6-bisphosphate aldolase (2009), Biochemistry, 48, 3186-3196.
Organisms: Giardia intestinalis
Protein: fba (O97447)
Substrates and products: D-fructose 1,6-bisphosphate -> glycerone phosphate + D-glyceraldehyde 3-phosphate
Metals and ions: Zn2+ (FBPA belongs to the class II zinc-dependent aldolase family, each subunit contains a Zn2+ cofactor)
Inhibitors (-): D-tagatose 1,6-bisphosphate (competitive inhibitor)
KM: 0.0017 mM for D-fructose 1,6-bisphosphate (wild type enzyme, in 50 mM K+-HEPES (pH 7.5), at 25°C); 0.016 mM for D-fructose 1,6-bisphosphate (mutant enzyme D255A, in 50 mM K+-HEPES (pH 7.5), at 25°C)
kcat: 0.63 s-1 for D-fructose 1,6-bisphosphate (mutant enzyme D255A, in 50 mM K+-HEPES (pH 7.5), at 25°C); 3.55 s-1 for D-fructose 1,6-bisphosphate (wild type enzyme, in 50 mM K+-HEPES (pH 7.5), at 25°C)
kcat/KM: 40 mM-1 s-1 for D-fructose 1,6-bisphosphate (mutant enzyme D255A, in 50 mM K+-HEPES (pH 7.5), at 25°C); 2000 mM-1 s-1 for D-fructose 1,6-bisphosphate (wild type enzyme, in 50 mM K+-HEPES (pH 7.5), at 25°C)
Variants: D255A (the mutation results in an enzyme that possesses double specificity, now cleaving D-tagatose 1,6-bisphosphate (albeit with low efficacy) while maintaining activity toward D-fructose 1,6-bisphosphate at a 50fold lower catalytic efficacy compared with that of wild type FBPA); D83A (inactive)
Crystal structure: D83A and D255A mutant enzymes, hanging drop vapor diffusion method, using 18-25% (w/v) glycol 3350 and 0.2 M NH4NO3
Names used: FBPA; fructose-1,6-bisphosphate aldolase

St-Jean, M.; Blonski, C.; Sygusch, J. Charge stabilization and entropy reduction of central lysine residues in fructose-bisphosphate aldolase (2009), Biochemistry, 48, 4528-4537.
Organisms: Oryctolagus cuniculus
Protein: ALDOA (P00883)
Substrates and products: D-fructose 1,6-bisphosphate <=> glycerone phosphate + D-glyceraldehyde 3-phosphate
KM: 0.0042 mM for D-fructose 1,6-bisphosphate (mutant enzyme D33N); 0.0051 mM for D-fructose 1,6-bisphosphate (native wild type enzyme); 0.0061 mM for D-fructose 1,6-bisphosphate (mutant enzyme E187A); 0.0084 mM for D-fructose 1,6-bisphosphate (mutant enzyme D33S); 0.0134 mM for D-fructose 1,6-bisphosphate (mutant enzyme E187Q); 0.0204 mM for D-fructose 1,6-bisphosphate (mutant enzyme K146M); 0.0412 mM for D-fructose 1,6-bisphosphate (mutant enzyme K107M)
kcat: 0.0002 s-1 for D-fructose 1,6-bisphosphate (turnover number less than 0.0002 sec-1, mutant enzyme K146A); 0.0019 s-1 for D-fructose 1,6-bisphosphate (mutant enzyme K146M); 0.002 s-1 for D-fructose 1,6-bisphosphate (mutant enzyme D33S); 0.003 s-1 for D-fructose 1,6-bisphosphate (mutant enzyme D33N); 0.005 s-1 for D-fructose 1,6-bisphosphate (mutant enzyme E187Q); 0.046 s-1 for D-fructose 1,6-bisphosphate (mutant enzyme E187A); 0.65 s-1 for D-fructose 1,6-bisphosphate (mutant enzyme K107M); 13.22 s-1 for D-fructose 1,6-bisphosphate (native wild type enzyme)
Source tissue: muscle
Variants: D33N (the mutation drastically reduces the rate of turnover but does not impact substrate binding); D33S (the mutation drastically reduces the rate of turnover but does not impact substrate binding); E187A (the mutation drastically reduces the rate of turnover); E187Q (the mutation drastically reduces the rate of turnover); K107M (the mutation drastically reduces the rate of turnover); K146A (the mutation drastically reduces the rate of turnover); K146M (the mutation drastically reduces the rate of turnover)
Crystal structure: D33N and D33S mutant enzymes
Cloning: expressed in Escherichia coli BL21 SI cells
Names used: FBP aldolase; fructose-1,6-bisphosphate muscle aldolase

Deng, H.; Cross, S.M.; McGlinchey, R.P.; Hamilton, J.T.; OHagan, D. In vitro reconstituted biotransformation of 4-fluorothreonine from fluoride ion: application of the fluorinase (2008), Chem. Biol., 15, 1268-1276.
Organisms: Streptomyces coelicolor
Substrates and products: 5-fluoro-5-deoxy-D-ribulose 1-phosphate <=> fluoroacetaldehyde + dihydroxyacetone phosphate
Metals and ions: Zn2+ (dependent)
Function: physiological function (part of 4-fluorothreonine biosynthesis)
Cloning: expression in Escherichia coli
Names used: fuculose aldolase

Lowkam, C.; Liotard, B.; Sygusch, J. Structure of a class I tagatose-1,6-biphosphate aldolase: Study into an apparent loss of stereospecificity (2010), J. Biol. Chem., 285, 21143-21152.
Organisms: Oryctolagus cuniculus
Protein: ALDOA (P00883)
Substrates and products: D-fructose 1,6-bisphosphate -> glycerone phosphate + D-glyceraldehyde 3-phosphate
Source tissue: muscle
Names used: FBP aldolase

Tochio, T.; Tanaka, H.; Nakata, S.; Hosoya, H. Fructose-1,6-bisphosphate aldolase A is involved in HaCaT cell migration by inducing lamellipodia formation (2010), J. Dermatol. Sci., 58, 123-129.
Organisms: Homo sapiens
Natural substrates and products: D-fructose 1,6-bisphosphate -> glycerone phosphate + D-glyceraldehyde 3-phosphate
Function: physiological function (ALDOA is involved in keratinocyte migration following the induction of lamellipodia formation, and ALDOA-related migration is enhanced by epidermal growth factor)
Expression: up-regulated (on stimulation with epidermal growth factor, the wound recovery area and ALDOA and its mRNA levels increase)
Localisation: lamellipodium (strong ALDOA expression is observed along the ruffling membrane and lamellipodia, and it is colocalized with the actin cytoskeleton in lamellipodia)
Source tissue: HaCaT cell
Names used: aldoA; fructose-1,6-bisphosphate aldolase A

Tunio, S.A.; Oldfield, N.J.; Berry, A.; Alaaldeen, D.A.; Wooldridge, K.G.; Turner, D.P. The moonlighting protein fructose-1, 6-bisphosphate aldolase of Neisseria meningitidis: surface localization and role in host cell adhesion (2010), Mol. Microbiol., 76, 605-615.
Organisms: Neisseria meningitidis
Substrates and products: D-fructose 1,6-bisphosphate -> glycerone phosphate + D-glyceraldehyde 3-phosphate
KM: 0.05 mM for D-fructose 1,6-bisphosphate (at 30°C in 50 mM Tris-HCl, 0.1 M potassium acetate buffer (pH 8.0))
kcat: 2.1 s-1 for D-fructose 1,6-bisphosphate (at 30°C in 50 mM Tris-HCl, 0.1 M potassium acetate buffer (pH 8.0))
Function: physiological function (FBA is required for optimal adhesion of meningococci to human cells)
Localisation: cytoplasm; outer membrane
Molecular weight: 38000 Da (SDS-PAGE)
Cloning: TOP10F' and BL21(DE3) pLysS are used for the expression of 6x histidine-tagged recombinant enzyme encoded by plasmid pSAT-FBA
Purification: HisPur cobalt resin column chromatography
Names used: FBA; fructose-1,6-bisphosphate aldolase

Say, R.F.; Fuchs, G. Fructose 1,6-bisphosphate aldolase/phosphatase may be an ancestral gluconeogenic enzyme (2010), Nature, 464, 1077-1081.
Organisms: Cenarchaeum symbiosum, Ignicoccus hospitalis, Metallosphaera sedula, Pyrobaculum neutrophilum
Substrates and products: D-fructose 1,6-bisphosphate -> glycerone phosphate + D-glyceraldehyde 3-phosphate [Pyrobaculum neutrophilum, Cenarchaeum symbiosum, Metallosphaera sedula, Ignicoccus hospitalis]
Metals and ions: Mg2+ (the enzyme contains four Mg2+ ions) [Pyrobaculum neutrophilum, Cenarchaeum symbiosum, Metallosphaera sedula, Ignicoccus hospitalis]
Activators (+): AMP, ADP or glucose (2 mM) have no effect on activity [Pyrobaculum neutrophilum, Cenarchaeum symbiosum, Metallosphaera sedula, Ignicoccus hospitalis]
Inhibitors (-): Borohydride [Cenarchaeum symbiosum, Ignicoccus hospitalis, Metallosphaera sedula, Pyrobaculum neutrophilum]; EDTA [Cenarchaeum symbiosum, Ignicoccus hospitalis, Metallosphaera sedula, Pyrobaculum neutrophilum]
KM: 0.1 mM for D-fructose 1,6-bisphosphate (at 48°C) [Cenarchaeum symbiosum]
Variants: K232R (the mutant protein has lost FBP aldolase activity, whereas the FBP phosphatase activity is 3fold enhanced) [Cenarchaeum symbiosum]; Y348F (the mutant shows unaltered FBP aldolase activity, but has lost FBP phosphatase activity (less than 5%)) [Cenarchaeum symbiosum]
Thermal stability: 100 °C (the enzyme survives boiling for 1 h) [Ignicoccus hospitalis]
Cloning: expressed in Escherichia coli [Pyrobaculum neutrophilum, Cenarchaeum symbiosum, Ignicoccus hospitalis]
Purification: MonoQ-Sepharose column chromatography and gel filtration [Ignicoccus hospitalis]; Ni2+ affinity chromatography [Cenarchaeum symbiosum]
Names used: FBP aldolase/phosphatase [Pyrobaculum neutrophilum, Cenarchaeum symbiosum, Metallosphaera sedula, Ignicoccus hospitalis]; fructose 1,6-bisphosphate aldolase/phosphatase (bifunctional enzyme with both fructose 1,6-bisphosphate aldolase and fructose 1,6-bisphosphate phosphatase activity) [Pyrobaculum neutrophilum, Cenarchaeum symbiosum, Metallosphaera sedula, Ignicoccus hospitalis]